GPR101 (G protein-coupled receptor 101)
Signalling relations curated in SPIKE. Organism: Homo sapiens.

- Member of: Rhodopsin-delta (family)